One subsystem of Cardiac mitochondrion model, a genome-scale metabolic model of Homo sapiens: 2 reactions.
The model file names no subsystems; reactions are grouped by the subsystem or pathway that their identifiers have in BiGG, VMH, KEGG or MetaCyc, so a group may be only a fragment of its pathway.

- mal-L(m) + Nicotinamide adenine dinucleotide phosphate -> CO2 + Nicotinamide adenine dinucleotide phosphate - reduced + Pyruvate in the mitochondrion. Malic enzyme  NADP   mitochondrial (EC 1.1.1.40), no gene assigned.
- ATP C10H12N5O13P3 + Bicarbonate + Pyruvate -> ADP C10H12N5O10P2 + H+ + Oxaloacetate + Phosphate in the mitochondrion. Pyruvate carboxylase (EC 6.4.1.1), no gene assigned.

Subsystem: Pyruvate metabolism